# Probable ATP-dependent transporter sufC (sufC, b1682, UniProt P77499)

Organism: Escherichia coli K-12 MG1655
Location: Cytoplasm
General function: Involved in nucleotide binding
Specific function: Has low ATPase activity. The sufBCD complex acts synergistically with sufE to stimulate the cysteine desulfurase activity of sufS. The sufBCD complex contributes to the assembly or repair of oxygen-labile iron-sulfur clusters under oxidative stress. May facilitate iron uptake from extracellular iron chelators under iron limitation

## Reactions
[2Fe-1S] desulfurated iron-sulfur cluster + Adenosine triphosphate + Water + SufBCD scaffold complex + SufSE with bound sulfur => ADP + 5 Hydrogen ion + Phosphate + SufBCD with bound [2Fe-2S] cluster + SufSE sulfur acceptor complex
FADH2 + 2 Hydrogen ion + SufBCD with two bound [2Fe-2S] clusters => FAD + SufBCD with bound [4Fe-4S] cluster
4 Hydrogen ion + SufBCD with bound [2Fe-2S] cluster => [2Fe-2S] iron-sulfur cluster + SufBCD scaffold complex
4 Hydrogen ion + SufBCD with bound [4Fe-4S] cluster => [4Fe-4S] iron-sulfur cluster + SufBCD scaffold complex
Adenosine triphosphate + FADH2 + 2 Iron + Water + SufBCD scaffold complex + 2 SufSE with bound sulfur => ADP + FAD + 7 Hydrogen ion + Phosphate + SufBCD with bound [2Fe-2S] cluster + 2 SufSE sulfur acceptor complex
Adenosine triphosphate + FADH2 + 2 Iron + Water + SufBCD with bound [2Fe-2S] cluster + 2 SufSE with bound sulfur => ADP + FAD + 7 Hydrogen ion + Phosphate + SufBCD with two bound [2Fe-2S] clusters + 2 SufSE sulfur acceptor complex

## Metabolites
Adenosine triphosphate; ADP; FAD; FADH2; Hydrogen ion; Iron; Phosphate; Water

## Gene Ontology
Function: adenyl nucleotide binding; adenyl ribonucleotide binding; ATP binding; ATPase activity; binding; catalytic activity; hydrolase activity; hydrolase activity, acting on acid anhydrides; hydrolase activity, acting on acid anhydrides, in phosphorus-containing anhydrides; nucleoside binding; nucleoside-triphosphatase activity; nucleotide binding; purine nucleoside binding; pyrophosphatase activity
Process: establishment of localization; transport

## References
PMID 9097039, PMID 9278503, PMID 16738553, PMID 16364320, PMID 12554644, PMID 12941942, PMID 10322040